Enzyme: N-benzoyl-4-hydroxyanthranilate 4-O-methyltransferase
EC 2.1.1.105
Class: Transferases > Transferring one-carbon groups > Methyltransferases
Systematic name: S-adenosyl-L-methionine:N-benzoyl-4-O-hydroxyanthranilate 4-O-methyltransferase
Also called: N-benzoyl-4-hydroxyanthranilate 4-methyltransferase; benzoyl-CoA:anthranilate N-benzoyltransferase

[Reaction]
* S-adenosyl-L-methionine + N-benzoyl-4-hydroxyanthranilate = S-adenosyl-L-homocysteine + N-benzoyl-4-methoxyanthranilate

[Reactions in KEGG]
* S-Adenosyl-L-methionine + N-Benzoyl-4-hydroxyanthranilate <=> S-Adenosyl-L-homocysteine + N-Benzoyl-4-methoxyanthranilate (R04421)

[Substrates]
* S-adenosyl-L-methionine; N-benzoyl-4-hydroxyanthranilate

[Products]
* S-adenosyl-L-homocysteine; N-benzoyl-4-methoxyanthranilate

[Comment]
* Involved in the biosynthesis of phytoalexins.

[History]
* EC 2.1.1.105 created 1992

[References]
* Reinhard K and Matern U. The biosynthesis of phytoalexins in Dianthus caryophyllus L. cell cultures: induction of benzoyl-CoA:anthranilate N-benzoyltransferase activity. Arch Biochem Biophys 275:295-301 (1989) PMID:2817901
